MNXR150172: indole-3-acetaldehyde-oxime,NADPH:oxidoreductase

Reaction: (E)-(indol-3-yl)acetaldehyde oxime (MNXM1364301) + H(+) (MNXM1) + O2 (MNXM735438) + L-cysteine (MNXM738068) + NADPH (MNXM738702) = NADP(+) (MNXM5) + S-(Indolylmethylthiohydroximoyl)-L-cysteine (MNXM735008) + 2 H2O (WATER)
Mass and charge balanced.
EC numbers: 1.14.14.43 ((methylsulfanyl)alkanaldoxime N-monooxygenase); 1.14.14.45 (aromatic aldoxime N-monooxygenase)

The same reaction in each source database:
- KEGG R08168 (indole-3-acetaldehyde-oxime,NADPH:oxidoreductase): Indole-3-acetaldehyde oxime + L-Cysteine + NADPH + Oxygen + H+ <=> S-(Indolylmethylthiohydroximoyl)-L-cysteine + NADP+ + 2 H2O
- SABIO-RK 14613: H+ + L-Cysteine + NADPH + O2 + 3-Indoleacetaldoxime = 2 H2O + NADP+ + S-(Indolylmethylthiohydroximoyl)-L-cysteine
- ModelSEED rxn14354 (indole-3-acetaldehyde-oxime,NADPH:oxidoreductase): NADPH + O2 + H+ + L-Cysteine + 3-Indoleacetaldoxime = 2 H2O + NADP + S-(Indolylmethylthiohydroximoyl)-L-cysteine
- ModelSEED rxn32944 (indole-3-acetaldehyde-oxime,NADPH:oxidoreductase; rxn1087_m): NADPH + O2 + H+ + L-Cysteine + 3-Indoleacetaldoxime = 2 H2O + NADP + S-(Indolylmethylthiohydroximoyl)-L-cysteine
- ModelSEED rxn32946 (indole-3-acetaldehyde-oxime,NADPH:oxidoreductase; rxn1087_r): NADPH + O2 + H+ + L-Cysteine + 3-Indoleacetaldoxime = 2 H2O + NADP + S-(Indolylmethylthiohydroximoyl)-L-cysteine
